Organism: Mycoplasmoides pneumoniae (strain ATCC 29342 / M129 / Subtype 1) (Mycoplasma pneumoniae)

Sub-pathway: D-glyceraldehyde 3-phosphate and glycerone phosphate from D-glucose
Step 2 of 4: Glucose-6-phosphate isomerase, gene pgi (MPN_250), UniProt P78033, EC 5.3.1.9
  alpha-D-glucose 6-phosphate = beta-D-fructose 6-phosphate [RHEA:11816]
  Location: Cytoplasm
  Evidence for the pathway: by sequence model
Step 3 of 4: Probable ATP-dependent 6-phosphofructokinase, gene pfkA (MPN_302), UniProt P75476, EC 2.7.1.11
  beta-D-fructose 6-phosphate + ATP = beta-D-fructose 1,6-bisphosphate + ADP + H(+) [RHEA:16109]
  Cofactors: Mg(2+)
  Location: Cytoplasm
  Evidence for the pathway: by similarity
Step 4 of 4: Fructose-bisphosphate aldolase, gene fba (MPN_025), UniProt P75089, EC 4.1.2.13
  beta-D-fructose 1,6-bisphosphate = D-glyceraldehyde 3-phosphate + dihydroxyacetone phosphate [RHEA:14729]
  Cofactors: Zn(2+)
  Function: Catalyzes the aldol condensation of dihydroxyacetone phosphate (DHAP or glycerone-phosphate) with glyceraldehyde 3-phosphate (G3P) to form fructose 1,6-bisphosphate (FBP) in gluconeogenesis and the reverse reaction in glycolysis.

Sub-pathway: D-glyceraldehyde 3-phosphate from glycerone phosphate
Step 1 of 1: Triosephosphate isomerase, gene tpiA (MPN_629), UniProt P78010, EC 5.3.1.1
  D-glyceraldehyde 3-phosphate = dihydroxyacetone phosphate [RHEA:18585]
  Location: Cytoplasm
  Function: Involved in the gluconeogenesis. Catalyzes stereospecifically the conversion of dihydroxyacetone phosphate (DHAP) to D-glyceraldehyde-3-phosphate (G3P).
  Evidence for the pathway: by sequence model

Sub-pathway: pyruvate from D-glyceraldehyde 3-phosphate
Step 1 of 5: Glyceraldehyde-3-phosphate dehydrogenase, gene gapA (MPN_430), UniProt P75358, EC 1.2.1.12
  D-glyceraldehyde 3-phosphate + phosphate + NAD(+) = (2R)-3-phospho-glyceroyl phosphate + NADH + H(+) [RHEA:10300]
  Location: Cytoplasm
  Evidence for the pathway: curator inference
Step 2 of 5: Phosphoglycerate kinase, gene pgk (MPN_429), UniProt P78018, EC 2.7.2.3
  (2R)-3-phosphoglycerate + ATP = (2R)-3-phospho-glyceroyl phosphate + ADP [RHEA:14801]
  Location: Cytoplasm
Step 3 of 5: 2,3-bisphosphoglycerate-independent phosphoglycerate mutase, gene gpmI (MPN_628), UniProt P75167, EC 5.4.2.12
  (2R)-2-phosphoglycerate = (2R)-3-phosphoglycerate [RHEA:15901]
  Cofactors: Mn(2+)
  Function: Catalyzes the interconversion of 2-phosphoglycerate and 3-phosphoglycerate.
  Evidence for the pathway: by sequence model
Step 4 of 5: Enolase, gene eno (MPN_606), UniProt P75189, EC 4.2.1.11
  (2R)-2-phosphoglycerate = phosphoenolpyruvate + H2O [RHEA:10164]
  Cofactors: Mg(2+)
  Location: Cytoplasm. Secreted. Cell surface
  Evidence for the pathway: by sequence model
Step 5 of 5: Pyruvate kinase, gene pyk (MPN_303), UniProt P78031, EC 2.7.1.40
  pyruvate + ATP = phosphoenolpyruvate + ADP + H(+) [RHEA:18157]
  Cofactors: Mg(2+), K(+)
  Regulation: Regulated by phosphoenolpyruvate substrate and is allosterically activated by ribose-5-phosphate, AMP and other nucleoside monophosphates but not by fructose-1,6-bisphosphate.

Pathway: glycolysis (carbohydrate degradation) in Mycoplasmoides pneumoniae (strain ATCC 29342 / M129 / Subtype 1) (Mycoplasma pneumoniae).
